Organism: Yersinia pseudotuberculosis serotype I (strain IP32953)

Sub-pathway: NH(3) and pyruvate from D-alanine
Step 1 of 1: D-amino acid dehydrogenase, gene dadA (YPTB2074), UniProt Q66AQ6, EC 1.4.99.-
  a D-alpha-amino acid + A + H2O = a 2-oxocarboxylate + AH2 + NH4(+) [RHEA:18125]
  Cofactors: FAD

Pathway: D-alanine degradation (amino-acid degradation) in Yersinia pseudotuberculosis serotype I (strain IP32953).
